Organism: Pseudomonas savastanoi pv. phaseolicola (strain 1448A / Race 6) (Pseudomonas syringae pv. phaseolicola (strain 1448A / Race 6))

Member: Undecaprenyl phosphate-alpha-4-amino-4-deoxy-L-arabinose arabinosyl transferase, gene arnT (PSPPH_2806), UniProt Q48HY9, EC 2.4.2.43
  4-amino-4-deoxy-alpha-L-arabinopyranosyl di-trans,octa-cis-undecaprenyl phosphate + lipid IVA = lipid IIA + di-trans,octa-cis-undecaprenyl phosphate.
  Location: Cell inner membrane; Multi-pass membrane protein
  Evidence for the pathway: by sequence model

Pathway: 4-amino-4-deoxy-beta-L-arabinose-lipid A biosynthesis (lipopolysaccharide metabolism) in Pseudomonas savastanoi pv. phaseolicola (strain 1448A / Race 6) (Pseudomonas syringae pv. phaseolicola (strain 1448A / Race 6)).
